Reactions and enzymes of one metabolic pathway
1. H2 + menaquinone = menaquinol
   enzyme: hydrogen:quinone oxidoreductase (EC 1.12.5.1)
   note: natural substrates
   ids: KEGG R02965; MetaCyc 1.12.5.1-RXN,RXN0-5256,RXN0-7399; BRENDA BR36978
2. dimethylsulfide + menaquinone + H2O = dimethylsulfoxide + menaquinol
   enzyme: respiratory dimethylsulfoxide reductase (EC 1.8.5.3) [Escherichia coli K-12 dmsA]
   note: natural substrates
   ids: MetaCyc DIMESULFREDUCT-RXN; BRENDA BR49539
Gene names in square brackets are Swiss-Prot proteins with that EC number.

Pathway: hydrogen to dimethyl sulfoxide electron transfer (MetaCyc pathway; reactions matched in BKMS-react)